A KEGG ortholog group

Pathways:
Nucleocytoplasmic transport (map03013)

Functional classification:
KEGG Orthology (KO) > Brite Hierarchies > Protein families: genetic information processing > Messenger RNA biogenesis
KEGG Orthology (KO) > Brite Hierarchies > Protein families: genetic information processing > Ribosome biogenesis
Messenger RNA biogenesis > Eukaryotic type > mRNA surveillance and transport factors > mRNA cycle factors > Common to processing body (P body) and stress granule
Ribosome biogenesis > Eukaryotic type > Pre-40S particles > Export and cytoplasmic maturation factors
Ribosome biogenesis > Eukaryotic type > Pre-60S particles > Export and cytoplasmic maturation factors

Name of this ortholog: transportin-1
KEGG ortholog K18752
Symbol: TNPO1, IPO2, KPNB2

Genes in model organisms:
Homo sapiens (human): TNPO1
Mus musculus (house mouse): Tnpo1
Drosophila melanogaster (fruit fly): Tnpo, CG8219
Caenorhabditis elegans (nematode): imb-2
Saccharomyces cerevisiae (budding yeast): KAP104
Arabidopsis thaliana (thale cress): TRN1
Rattus norvegicus (rat): Tnpo1
Danio rerio (zebrafish): tnpo1
Schizosaccharomyces pombe (fission yeast): kap104
Oryza sativa japonica (Japanese rice): OsJ_16737

Cross-references:
COG: COG5215
GO: 0008139
TC: 1.I.1

References:
Fritz J et al. RNA-regulated interaction of transportin-1 and exportin-5 with the double-stranded RNA-binding domain regulates nucleocytoplasmic shuttling of ADAR1. Mol Cell Biol 29:1487-97 (2009) doi:10.1128/MCB.01519-08
